Receptors
Organism: Homo sapiens
Source: Surfaceome, mainclass

Members (1198):
- ACKR1, ACKR2, ACKR3, ACKR4, ACVR1, ACVR1B, ACVR1C, ACVR2A, ACVR2B, ACVRL1, ADCYAP1R1, ADGRA1, ADGRA2, ADGRA3, ADGRB1, ADGRB2, ADGRB3, ADGRD1, ADGRD2, ADGRE1, ADGRE2, ADGRE3, ADGRE4P, ADGRE5, ADGRF1, ADGRF2P, ADGRF3, ADGRF4, ADGRF5, ADGRG1, ADGRG2, ADGRG3, ADGRG4, ADGRG5, ADGRG6, ADGRG7, ADGRL1, ADGRL2, ADGRL3, ADGRL4, ADGRV1, ADIPOR2, ADORA1, ADORA2A, ADORA2B, ADRA1A, ADRA1B, ADRA1D, ADRA2A, ADRA2B
- ADRA2C, ADRB1, ADRB2, ADRB3, AGER, AGTR1, AGTR2, AMHR2, APLNR, ASGR1, ASGR2, AVPR1A, AVPR1B, AVPR2, AXL, BDKRB1, BDKRB2, BMPR1A, BMPR2, BOC, BRS3, C3AR1, C5AR1, C5AR2, CALCR, CALCRL, CASR, CCKAR, CCKBR, CCR1, CCR10, CCR3, CCR4, CCR6, CCR7, CCR8, CCR9, CCRL2, CD101, CD180, CD1A, CD1B, CD1C, CD1D, CD1E, CD200R1, CD200R1L, CD226, CD248, CD27
- CD300A, CD300C, CD300E, CD300LD, CD300LF, CD300LG, CD302, CD36, CD40, CD68, CD69, CDON, CELSR1, CELSR2, CELSR3, CHRM1, CHRM2, CHRM3, CHRM4, CHRM5, CLEC12A, CLEC12B, CLEC17A, CLEC1A, CLEC1B, CLEC2D, CLEC4G, CLEC4M, CLEC5A, CLEC7A, CLEC9A, CMKLR1, CMKLR2, CNR1, CNR2, CNTFR, CNTNAP1, CNTNAP2, CNTNAP3, CNTNAP3B, CNTNAP4, CNTNAP5, CRHR1, CRHR2, CSF1R, CSF2RA, CSF2RB, CSF3R, CX3CR1, CXADR
- CXCL16, CXCR1, CXCR2, CXCR3, CXCR4, CXCR5, CXCR6, CYSLTR1, CYSLTR2, DCC, DDR1, DDR2, DGCR2, DRD1, DRD2, DRD3, DRD4, DRD5, EDA2R, EDAR, EDNRA, EDNRB, EGF, EGFR, EPHA1, EPHA10, EPHA2, EPHA3, EPHA4, EPHA5, EPHA6, EPHA7, EPHA8, EPHB1, EPHB2, EPHB3, EPHB4, EPHB6, EPOR, ERBB2, ERBB3, ERBB4, F2R, F2RL1, F2RL2, F2RL3, FAS, FCAMR, FCER1A, FCGR1A
- FCGR1BP, FCGR2A, FCGR2B, FCGR2C, FCGR3A, FCGR3B, FCGRT, FCRL1, FCRL2, FCRL3, FCRL6, FFAR1, FFAR2, FFAR3, FFAR4, FGFR1, FGFR2, FGFR3, FGFR4, FLT1, FLT3, FLT4, FPR1, FPR2, FPR3, FSHR, FZD1, FZD10, FZD2, FZD3, FZD4, FZD5, FZD6, FZD7, FZD8, FZD9, GABBR1, GABBR2, GALR1, GALR2, GALR3, GHR, GHRHR, GHSR, GIPR, GLP1R, GLP2R, GNRHR, GNRHR2, GPA33
- GPBAR1, GPER1, GPR101, GPR107, GPR119, GPR12, GPR132, GPR139, GPR141, GPR142, GPR143, GPR146, GPR148, GPR15, GPR150, GPR151, GPR152, GPR153, GPR156, GPR157, GPR158, GPR161, GPR162, GPR17, GPR171, GPR173, GPR174, GPR176, GPR179, GPR18, GPR182, GPR183, GPR19, GPR20, GPR21, GPR22, GPR25, GPR26, GPR27, GPR3, GPR31, GPR32, GPR33, GPR34, GPR35, GPR37, GPR37L1, GPR39, GPR4, GPR42
- GPR45, GPR50, GPR52, GPR55, GPR6, GPR61, GPR62, GPR63, GPR65, GPR68, GPR75, GPR78, GPR82, GPR83, GPR84, GPR85, GPR87, GPR88, GPRC5A, GPRC5B, GPRC5C, GPRC5D, GPRC6A, GRM1, GRM2, GRM3, GRM4, GRM5, GRM6, GRM7, GRM8, GRPR, GUCY2C, HCAR1, HCAR2, HCAR3, HCRTR1, HCRTR2, HRH1, HRH2, HRH3, HRH4, HTR1A, HTR1B, HTR1D, HTR1E, HTR1F, HTR2A, HTR2B, HTR2C
- HTR4, HTR5A, HTR6, HTR7, ICAM3, IFNAR1, IFNAR2, IFNGR1, IFNGR2, IFNLR1, IGDCC3, IGDCC4, IGF1R, IGSF1, IGSF11, IGSF3, IGSF5, IGSF6, IGSF8, IL10RA, IL10RB, IL11RA, IL12RB1, IL12RB2, IL13RA1, IL13RA2, IL15RA, IL17RA, IL17RB, IL17RC, IL17RD, IL17RE, IL18R1, IL18RAP, IL1R1, IL1R2, IL1RAP, IL1RAPL1, IL1RAPL2, IL1RL1, IL1RL2, IL20RA, IL20RB, IL21R, IL22RA1, IL23R, IL2RA, IL2RB, IL2RG, IL31RA
- IL3RA, IL4R, IL5RA, IL6R, IL6ST, IL7R, IL9R, INSR, INSRR, ITGA1, ITGA10, ITGA11, ITGA2, ITGA2B, ITGA3, ITGA4, ITGA5, ITGA6, ITGA7, ITGA8, ITGA9, ITGAD, ITGAE, ITGAL, ITGAM, ITGAV, ITGAX, ITGB1, ITGB2, ITGB3, ITGB4, ITGB5, ITGB6, ITGB7, ITGB8, KDR, KIR2DL1, KIR2DL2, KIR2DL3, KIR2DL4, KIR2DL5A, KIR2DL5B, KIR2DS1, KIR2DS2, KIR2DS3, KIR2DS4, KIR2DS5, KIR3DL1, KIR3DL2, KIR3DL3
- KIR3DS1, KISS1R, KIT, KLRB1, KLRC1, KLRC2, KLRC3, KLRF1, KLRG1, KLRK1, LAMP1, LAMP2, LAMP3, LAYN, LDLR, LEPR, LGR4, LGR5, LGR6, LHCGR, LIFR, LILRA1, LILRA2, LILRA4, LILRA5, LILRA6, LILRB1, LILRB2, LILRB3, LILRB5, LPAR1, LPAR2, LPAR3, LPAR4, LPAR5, LPAR6, LRP1, LRP10, LRP11, LRP12, LRP1B, LRP2, LRP3, LRP4, LRP5, LRP6, LRP8, LTB4R, LTB4R2, LTBR
- LTK, LY75, MALRD1, MAS1, MAS1L, MC1R, MC2R, MC3R, MC4R, MC5R, MCHR1, MCHR2, MEGF10, MEGF11, MERTK, MET, MLNR, MPL, MRC1, MRC2, MRGPRD, MRGPRE, MRGPRF, MRGPRG, MRGPRX1, MRGPRX2, MRGPRX3, MRGPRX4, MSR1, MST1R, MTNR1A, MTNR1B, MUSK, NCR1, NCR2, NCR3, NECTIN1, NECTIN2, NECTIN3, NECTIN4, NEO1, NGFR, NMBR, NMUR1, NMUR2, NOTCH1, NOTCH2, NOTCH3, NOTCH4, NPBWR1
- NPBWR2, NPFFR1, NPFFR2, NPR1, NPR2, NPR3, NPSR1, NPY1R, NPY2R, NPY4R, NPY5R, NPY6R, NRP1, NRP2, NRXN1, NRXN2, NRXN3, NTRK1, NTRK2, NTRK3, NTSR1, NTSR2, OLR1, OPN1LW, OPN1MW, OPN1SW, OPN3, OPN4, OPN5, OPRD1, OPRK1, OPRL1, OPRM1, OR10A2, OR10A3, OR10A4, OR10A5, OR10A6, OR10A7, OR10AD1, OR10AG1, OR10C1, OR10D3, OR10D4P, OR10G2, OR10G3, OR10G4, OR10G6, OR10G7, OR10G8
- OR10G9, OR10H1, OR10H2, OR10H3, OR10H4, OR10H5, OR10J1, OR10J3, OR10J4, OR10J5, OR10J6P, OR10K1, OR10K2, OR10P1, OR10Q1, OR10R2, OR10S1, OR10T2, OR10V1, OR10W1, OR10X1, OR10Z1, OR11A1, OR11G2, OR11H1, OR11H12, OR11H2, OR11H4, OR11H6, OR11H7, OR11L1, OR12D2, OR12D3, OR13A1, OR13C2, OR13C3, OR13C4, OR13C5, OR13C6P, OR13C8, OR13C9, OR13D1, OR13F1, OR13G1, OR13H1, OR13J1, OR14A16, OR14A2, OR14C36, OR14I1
- OR14J1, OR14K1, OR14L1, OR1A1, OR1A2, OR1B1, OR1C1, OR1D2, OR1D4, OR1D5, OR1E1, OR1E2, OR1E3, OR1F1, OR1F12P, OR1F2P, OR1G1, OR1I1, OR1J1, OR1J2, OR1J4, OR1K1, OR1L1, OR1L3, OR1L4, OR1L6, OR1L8, OR1M1, OR1N1, OR1N2, OR1P1, OR1Q1, OR1S1, OR1S2, OR2A1, OR2A12, OR2A14, OR2A2, OR2A25, OR2A4, OR2A5, OR2A7, OR2AE1, OR2AG1, OR2AG2, OR2AJ1, OR2AK2, OR2AP1, OR2AT4, OR2B11
- OR2B2, OR2B3, OR2B6, OR2B8, OR2C1, OR2C3, OR2D2, OR2D3, OR2F1, OR2F2, OR2G2, OR2G3, OR2G6, OR2H1, OR2H2, OR2I1, OR2J1, OR2J2, OR2J3, OR2K2, OR2L13, OR2L2, OR2L3, OR2L5, OR2L8, OR2M2, OR2M3, OR2M4, OR2M5, OR2M7, OR2S2, OR2T1, OR2T10, OR2T11, OR2T12, OR2T2, OR2T27, OR2T29, OR2T3, OR2T33, OR2T34, OR2T35, OR2T4, OR2T5, OR2T6, OR2T7, OR2T8, OR2V1, OR2V2, OR2W1
- OR2W3, OR2W6P, OR2Y1, OR2Z1, OR3A1, OR3A2, OR3A3, OR3A4P, OR4A15, OR4A16, OR4A47, OR4A4P, OR4A5, OR4A8, OR4B1, OR4C11, OR4C12, OR4C13, OR4C15, OR4C16, OR4C3, OR4C45, OR4C46, OR4C5, OR4C6, OR4D1, OR4D10, OR4D11, OR4D2, OR4D5, OR4D6, OR4D9, OR4E1, OR4E2, OR4F15, OR4F17, OR4F21, OR4F3, OR4F4, OR4F5, OR4F6, OR4K1, OR4K13, OR4K14, OR4K15, OR4K17, OR4K2, OR4K3, OR4K5, OR4L1
- OR4M1, OR4M2, OR4N2, OR4N4, OR4N5, OR4P4, OR4Q2, OR4Q3, OR4S1, OR4S2, OR4X1, OR4X2, OR51A2, OR51A4, OR51A7, OR51B2, OR51B4, OR51B5, OR51B6, OR51D1, OR51E1, OR51E2, OR51F1, OR51F2, OR51G1, OR51G2, OR51H1, OR51I1, OR51I2, OR51J1, OR51L1, OR51M1, OR51Q1, OR51S1, OR51T1, OR51V1, OR52A1, OR52A4P, OR52A5, OR52B2, OR52B4, OR52B6, OR52D1, OR52E1, OR52E2, OR52E4, OR52E5, OR52E6, OR52E8, OR52H1
- OR52I1, OR52I2, OR52J3, OR52K1, OR52K2, OR52L1, OR52L2P, OR52M1, OR52N1, OR52N2, OR52N4, OR52N5, OR52P1, OR52R1, OR52W1, OR52Z1P, OR56A1, OR56A3, OR56A4, OR56A5, OR56B1, OR56B2, OR56B4, OR5A1, OR5A2, OR5AC1, OR5AC2, OR5AK2, OR5AL1, OR5AN1, OR5AP2, OR5AR1, OR5AS1, OR5AU1, OR5B12, OR5B17, OR5B2, OR5B21, OR5B3, OR5C1, OR5D13, OR5D14, OR5D16, OR5D18, OR5F1, OR5G3, OR5H1, OR5H14, OR5H15, OR5H2
- OR5H6, OR5I1, OR5J2, OR5K1, OR5K2, OR5K3, OR5K4, OR5L1, OR5L2, OR5M1, OR5M10, OR5M11, OR5M3, OR5M8, OR5M9, OR5P2, OR5P3, OR5T1, OR5T2, OR5T3, OR5V1, OR5W2, OR6A2, OR6B1, OR6B2, OR6B3, OR6C1, OR6C2, OR6C3, OR6C4, OR6C6, OR6C65, OR6C68, OR6C70, OR6C74, OR6C75, OR6C76, OR6F1, OR6J1, OR6K2, OR6K3, OR6K6, OR6M1, OR6N1, OR6N2, OR6P1, OR6Q1, OR6S1, OR6T1, OR6V1
- OR6X1, OR6Y1, OR7A10, OR7A17, OR7A2P, OR7A5, OR7C1, OR7C2, OR7D2, OR7D4, OR7E24, OR7G1, OR7G2, OR7G3, OR8A1, OR8B12, OR8B2, OR8B3, OR8B4, OR8B8, OR8D1, OR8D2, OR8D4, OR8G1, OR8G2P, OR8G3, OR8G5, OR8H1, OR8H2, OR8H3, OR8I2, OR8J1, OR8J2, OR8J3, OR8K1, OR8K3, OR8K5, OR8S1, OR8U1, OR8U3, OR8U8, OR8U9, OR9A1P, OR9A2, OR9A4, OR9G1, OR9G4, OR9G9, OR9I1, OR9K2
- OR9Q1, OR9Q2, OSMR, OXER1, OXGR1, OXTR, P2RY1, P2RY10, P2RY11, P2RY12, P2RY13, P2RY14, P2RY2, P2RY4, P2RY6, P2RY8, PDGFRA, PDGFRB, PEAR1, PIGR, PLA2R1, PLXNA1, PLXNA2, PLXNA3, PLXNA4, PLXNB1, PLXNB2, PLXNB3, PLXNC1, PLXND1, PRLHR, PRLR, PROKR1, PROKR2, PRTG, PTAFR, PTCH1, PTGDR, PTGDR2, PTGER1, PTGER2, PTGER3, PTGER4, PTGFR, PTGIR, PTH1R, PTH2R, PTK7, PTPRA, PTPRB
- PTPRC, PTPRD, PTPRF, PTPRG, PTPRH, PTPRJ, PTPRK, PTPRM, PTPRN, PTPRN2, PTPRO, PTPRQ, PTPRR, PTPRS, PTPRT, PTPRU, PTPRZ1, PVR, QRFPR, RAMP2, RAMP3, RELT, RET, RGR, RHO, ROBO1, ROBO2, ROBO3, ROR1, ROR2, ROS1, RRH, RXFP1, RXFP2, RXFP3, RXFP4, RYK, S1PR1, S1PR2, S1PR3, S1PR4, S1PR5, SCARB1, SCARB2, SCARF1, SCARF2, SCTR, SDC1, SDC2, SELE
- SELL, SELP, SIGIRR, SLC52A1, SLC52A2, SLC52A3, SMO, SORCS1, SORCS2, SORCS3, SORL1, SORT1, SSTR1, SSTR2, SSTR3, SSTR4, SSTR5, STAB1, STAB2, SUCNR1, TAAR1, TAAR2, TAAR5, TAAR6, TAAR8, TAAR9, TACR1, TACR2, TACR3, TAS1R1, TAS1R2, TAS1R3, TAS2R1, TAS2R10, TAS2R14, TAS2R16, TAS2R19, TAS2R20, TAS2R3, TAS2R30, TAS2R38, TAS2R39, TAS2R4, TAS2R46, TAS2R7, TAS2R8, TAS2R9, TBXA2R, TEK, TGFBR1
- TGFBR2, TIE1, TLR1, TLR10, TLR2, TLR3, TLR4, TLR5, TLR6, TLR7, TLR8, TLR9, TNFRSF10A, TNFRSF10C, TNFRSF10D, TNFRSF11A, TNFRSF13B, TNFRSF14, TNFRSF17, TNFRSF18, TNFRSF19, TNFRSF1A, TNFRSF1B, TNFRSF21, TNFRSF25, TNFRSF4, TNFRSF8, TNFRSF9, TREM1, TREM2, TREML2, TRGC2, TRHR, TSHR, TYRO3, UNC5A, UNC5B, UNC5C, UNC5D, UTS2R, VIPR1, VIPR2, VLDLR, VN1R1, VN1R2, VN1R3, VN1R4, XCR1